Reaction: H2O + Acceptor + Nitrogen <-> Nitrous oxide + Reduced acceptor (SABIO-RK)
Pathways: Metabolic pathways; Microbial metabolism in diverse environments; Nitrogen metabolism
KEGG Reaction: R02804